Myosin light chain 3 (gene MYL3, UniProt P08590, HMDBP07821, locus 3p21.3-p21.2); also called CMLC1, Cardiac myosin light chain 1, MLC1SB, Myosin light chain 1, slow-twitch muscle B/ventricular isoform, Ventricular/slow twitch myosin alkali light chain

Organism: Homo sapiens
General function: Involved in calcium ion binding
Specific function: Regulatory light chain of myosin. Does not bind calcium

Associated metabolites
Calcium

Pathways
Intracellular Signalling Through Prostacyclin Receptor and Prostacyclin (SMP00354)

Gene Ontology
Function: ion binding; cation binding; metal ion binding; binding; calcium ion binding

References
PMID 14702039, PMID 15489334, PMID 7498159, PMID 12707239, PMID 8673105, PMID 3417683, PMID 3357795, PMID 2789520, PMID 3979397, PMID 12021217